Transcription factor: Mef2a (myocyte enhancer factor 2A)
Species: Mus musculus
Database: TRRUST v2
Content: regulatory links found by sentence-based text mining and checked by hand

Activated targets (2):
- Slc2a4 (solute carrier family 2 (facilitated glucose transporter), member 4): PMID 12097321
- Nrf1 (nuclear respiratory factor 1): PMID 18222924

Targets reported both ways (1):
- Mmp10 (matrix metallopeptidase 10): PMID 19935709, 16873063

Targets, direction not stated (4):
- Cox6a1 (cytochrome c oxidase subunit 6A1): PMID 18222924
- Dpf3 (double PHD fingers 3): PMID 18765789
- Mef2a (myocyte enhancer factor 2A): PMID 18222924
- Ppargc1a (peroxisome proliferative activated receptor, gamma, coactivator 1 alpha): PMID 18222924
